isobutyryl-coenzyme A
Mus musculus, Comparative Toxicogenomics Database, MeSH C050106

Isobutyryl-coenzyme A binds to protein:
- Kat2b (PMID 28077572)

Effects on cell and tissue processes:
- [Dietary Fats affects acyl-CoA metabolic process] which results in decreased abundance of isobutyryl-coenzyme A, in Adipose Tissue, White (PMID 28077572)
- isobutyryl-coenzyme A results in decreased positive regulation of histone H3-K14 acetylation, in Liver, Subcellular Fractions (PMID 28077572)
